L-lysine biosynthesis via DAP pathway in Coxiella burnetii (strain RSA 493 / Nine Mile phase I)

Class: Amino-acid biosynthesis

Sub-pathway: (S)-tetrahydrodipicolinate from L-aspartate
Step 3 of 4: 4-hydroxy-tetrahydrodipicolinate synthase, gene dapA (CBU_1222), UniProt Q83CA6, EC 4.3.3.7
  L-aspartate 4-semialdehyde + pyruvate = (2S,4S)-4-hydroxy-2,3,4,5-tetrahydrodipicolinate + H2O + H(+) [RHEA:34171]
  Location: Cytoplasm
  Evidence for the pathway: by sequence model
Step 4 of 4: 4-hydroxy-tetrahydrodipicolinate reductase, gene dapB (CBU_1709), UniProt P24703, EC 1.17.1.8
  (S)-2,3,4,5-tetrahydrodipicolinate + NAD(+) + H2O = (2S,4S)-4-hydroxy-2,3,4,5-tetrahydrodipicolinate + NADH + H(+) [RHEA:35323]
  (S)-2,3,4,5-tetrahydrodipicolinate + NADP(+) + H2O = (2S,4S)-4-hydroxy-2,3,4,5-tetrahydrodipicolinate + NADPH + H(+) [RHEA:35331]
  Location: Cytoplasm
  Evidence for the pathway: by sequence model

Sub-pathway: LL-2,6-diaminopimelate from (S)-tetrahydrodipicolinate (succinylase route)
Step 1 of 3: 2,3,4,5-tetrahydropyridine-2,6-dicarboxylate N-succinyltransferase, gene dapD (CBU_0667), UniProt Q83DN1, EC 2.3.1.117
  (S)-2,3,4,5-tetrahydrodipicolinate + succinyl-CoA + H2O = (S)-2-succinylamino-6-oxoheptanedioate + CoA [RHEA:17325]
  Location: Cytoplasm
  Evidence for the pathway: by sequence model
Step 3 of 3: Succinyl-diaminopimelate desuccinylase, gene dapE (CBU_0666), UniProt Q83DN2, EC 3.5.1.18
  N-succinyl-(2S,6S)-2,6-diaminopimelate + H2O = (2S,6S)-2,6-diaminopimelate + succinate [RHEA:22608]
  Cofactors: Zn(2+), Co(2+)
  Function: Catalyzes the hydrolysis of N-succinyl-L,L-diaminopimelic acid (SDAP), forming succinate and LL-2,6-diaminopimelate (DAP), an intermediate involved in the bacterial biosynthesis of lysine and meso-diaminopimelic acid, an essential component of bacterial cell walls.
  Evidence for the pathway: by sequence model

Sub-pathway: DL-2,6-diaminopimelate from LL-2,6-diaminopimelate
Step 1 of 1: Diaminopimelate epimerase, gene dapF (CBU_1970), UniProt Q83AD4, EC 5.1.1.7
  (2S,6S)-2,6-diaminopimelate = meso-2,6-diaminopimelate [RHEA:15393]
  Location: Cytoplasm
  Evidence for the pathway: by sequence model
